Relations of Homo sapiens PAM in Comparative Toxicogenomics Database, through Pathway Commons

PAM is affected by 17beta-estradiol [PMID 19619570, 21185374]; 2,3,7,8-tetrachlorodibenzodioxine [PMID 19619570, 32109520]; FR900359 [PMID 37730182]; Selenium [PMID 19244175]; Vitamin E [PMID 19244175]; acrolein [PMID 32699268]; aflatoxin B1 [PMID 27153756]; all-trans-retinoic acid [PMID 33167477]; alpha-pinene [PMID 32699268]; aristolochic acid A [PMID 33212167]; arsenite(3-) [PMID 22959463]; benzo[a]pyrene [PMID 27901495]; bisphenol A [PMID 31601247]; cadmium atom [PMID 35301059]; cadmium dichloride [PMID 26472689]; chloropicrin [PMID 28476498]; cisplatin [PMID 27392435]; cyclosporin A [PMID 27989131]; dioxygen [PMID 20042640, 26516004]; doxorubicin [PMID 29803840]; ethanol [PMID 23378141]; ethyl methanesulfonate [PMID 23649840]; folic acid [PMID 23378141]; fonofos [PMID 22847954]; formaldehyde [PMID 23649840].
PAM is affected by irinotecan [PMID 18927307]; menadione [PMID 20044591]; methyl methanesulfonate [PMID 23649840]; nickel sulfate [PMID 22714537]; ozone [PMID 32699268]; parathion [PMID 22847954]; sodium arsenite [PMID 22714537]; sunitinib [PMID 31533062]; temozolomide [PMID 31758290]; terbufos [PMID 22847954]; tert-butyl hydroperoxide [PMID 15336504]; triclosan [PMID 30510588]; valproic acid [PMID 23179753, 25979313, 27188386]; volatile organic compound [PMID 32699268].